Role of apoptosis in colon cancer biology, therapy, and prevention
Role of apoptosis in colon cancer biology, therapy, and prevention. Lin Zhang, et al. Curr Colorectal Cancer Rep. ;9(4):10.1007/s11888-013-0188-z. PMC3836193, F1

Apoptosis in mammalian cells is mediated through the intrinsic and extrinsic pathways. The intrinsic pathway is predominantly regulated by the Bcl-2 family and mitochondria. The extrinsic pathway is engaged upon binding of proapoptotic ligands, such as TRAILor Fas to their respective death receptors on the cell surface. Apoptosis initiation is regulated by transcription as well as the cross-talk of two apoptotic pathways via Bid. Apoptosis is activated by anticancer agents, such as radiation, chemotherapy, kinase inhibitors, BH3 or Smac mimetics, and chemopreventive agents acting on both pathways and various players, to trigger a caspase activation cascade. Inhibition of apoptosis or certain caspases such as caspase-8 can lead to increased autophagy or necrosis, providing additional targets for drug development. Antiapoptotic proteins are colored in green while proapoptotic proteins are colored in red. Cyto c, cytochrome c.

Possible Homo sapiens genes, matched automatically to the figure's text: FAS, BID, BAX
Possible Mus musculus genes, matched automatically to the figure's text: Fasl, Fas, Bid, Bax
